LHB (Homo sapiens): relations recorded in Comparative Toxicogenomics Database (part 1 of 2)
Pathway Commons computed the links between genes from records about chemicals. Many just mean that two genes share a chemical or a treatment in the cited papers.

LHB catalyses a step that follows the step catalysed by ADCYAP1 [PMID 7733904, 15525572, 15967414, 16303614, 16522735, 17379658 and 10 more]; ADCYAP1R1 [PMID 15525572, 15967414, 16303614, 16522735, 17379658, 17760987 and 8 more]; ADIPOQ [PMID 15525572, 15967414, 16303614, 16522735, 17379658, 17760987 and 10 more]; ADRB1 [PMID 11562432, 12761341, 14502278, 14730417, 15060759, 17200720 and 3 more]; ADRB2 [PMID 10516654, 10952688, 11562432, 12920204, 14730417, 16036225 and 7 more]; ADRB3 [PMID 10952688, 14730417, 23071612]; AKR1C3 [PMID 16263811, 17579202, 19010312, 19440488, 20036328, 22247282 and 5 more]; AKR1C4 [PMID 15525572, 15967414, 16303614, 16522735, 17379658, 17760987 and 8 more]; ALPP [PMID 1495895, 17579202, 19440488, 22247282, 24398026, 24451217 and 3 more]; AR [PMID 17579202, 19440488, 22107839, 22247282, 24398026, 24451217 and 3 more]; AVP [PMID 20683494, 23071612]; AVPR2 [PMID 20683494, 23071612, 33638691]; BMP2 [PMID 15525572, 15967414, 16303614, 16522735, 17379658, 17760987 and 9 more]; CALCA [PMID 15297469, 17295025, 18463244, 23071612]; CGA [PMID 15525572, 15967414, 16303614, 16522735, 17379658, 17579202 and 19 more]; CGB3 [PMID 2544411, 7589908, 7655650, 8263139, 11559018, 11889176 and 41 more]; CGB5 [PMID 2544411, 7589908, 7655650, 8263139, 11559018, 11889176 and 41 more]; CGB8 [PMID 2544411, 7589908, 7655650, 8263139, 11559018, 11889176 and 41 more]; CNR1 [PMID 10422789, 11730719, 17953657, 23071612, 27429655]; CNR2 [PMID 17558435, 23071612, 27429655]; CRH [PMID 15525572, 15967414, 16303614, 16522735, 17170093, 17379658 and 10 more]; CRHR1 [PMID 20702571, 23071612]; CX3CL1 [PMID 15525572, 15967414, 16303614, 16522735, 17379658, 17760987 and 8 more]; CYP11A1 [PMID 11502818, 15525572, 15819722, 15967414, 16303614, 16522735 and 9 more]; CYP11B2 [PMID 12783697, 17579202, 19440488, 22247282, 24398026, 24451217 and 3 more].
LHB catalyses a step that follows the step catalysed by CYP17A1 [PMID 2197970, 8075637, 8547185, 9536209, 10406467, 17579202 and 9 more]; CYP19A1 [PMID 16949385, 17579202, 19440488, 22247282, 24398026, 24451217 and 3 more]; DRD1 [PMID 23071612]; DRD2 [PMID 17958328, 23071612]; ESR1 [PMID 19766106, 23071612]; ESR2 [PMID 19766106, 23071612]; F2 [PMID 15525572, 15967414, 16303614, 16522735, 17379658, 17760987 and 8 more]; F2R [PMID 15525572, 15967414, 16303614, 16522735, 17379658, 17760987 and 8 more]; F2RL3 [PMID 15525572, 15967414, 16303614, 16522735, 17379658, 17760987 and 8 more]; FGF9 [PMID 15525572, 15967414, 16303614, 16522735, 17379658, 17760987 and 9 more]; FSHB [PMID 7655650, 8263139, 15525572, 15967414, 16303614, 16522735 and 34 more]; FSHR [PMID 23071612]; GCG [PMID 23071612, 25191754]; GHRH [PMID 22308467, 23071612]; GIP [PMID 23071612, 25191754]; GIPR [PMID 23071612, 25191754]; GLP1R [PMID 23071612, 25191754]; GNAL [PMID 15598656, 23071612]; GNAS [PMID 11895442, 15598656, 23071612]; GNRH1 [PMID 15525572, 15967414, 16303614, 16522735, 17379658, 17760987 and 8 more]; GPBAR1 [PMID 17963371, 23071612]; GSTA1 [PMID 15525572, 15967414, 16303614, 16522735, 17379658, 17760987 and 8 more]; GSTA3 [PMID 15525572, 15967414, 16303614, 16522735, 17379658, 17760987 and 9 more]; HCAR2 [PMID 17124637, 20655299, 23071612]; HCAR3 [PMID 19237584, 23071612].
LHB catalyses a step that follows the step catalysed by HRH1 [PMID 2419744, 23071612]; HRH2 [PMID 9187264, 9681472, 12065605, 23071612]; HSD17B3 [PMID 17071532, 17158782, 17579202, 19440488, 22247282, 24398026 and 4 more]; HSD3B1 [PMID 1944309, 2197970, 2243100, 2770297, 8075637, 8547185 and 21 more]; HTR1A [PMID 11356925, 20580787, 23071612]; HTR1B [PMID 11134654, 23071612]; HTR7 [PMID 10720076, 14578406, 19509219, 23071612]; IGF1 [PMID 15525572, 15967414, 16303614, 16522735, 17379658, 17656051 and 15 more]; IL1B [PMID 8904084, 17709599, 23071612]; IL4 [PMID 12230500, 23071612]; LEP [PMID 11342529, 15525572, 15967414, 16303614, 16522735, 17379658 and 10 more]; LEPR [PMID 15525572, 15967414, 16303614, 16522735, 17379658, 17760987 and 8 more]; LHCGR [PMID 23071612]; MTNR1B [PMID 17579202, 19440488, 20207350, 22247282, 24398026, 24451217 and 3 more]; NAMPT [PMID 15525572, 15967414, 16303614, 16522735, 17379658, 17760987 and 8 more]; NOG [PMID 15525572, 15967414, 16303614, 16522735, 17379658, 17760987 and 8 more]; NR5A1 [PMID 15525572, 15967414, 16303614, 16522735, 17379658, 17760987 and 8 more]; PAEP [PMID 15525572, 15852231, 15967414, 16303614, 16522735, 17379658 and 8 more]; PAPPA [PMID 15525572, 15967414, 16303614, 16522735, 17379658, 17760987 and 8 more]; PDE4B [PMID 23071612]; PEBP1 [PMID 23071612, 26670611]; POMC [PMID 2197970, 2243100, 8075637, 8547185, 9536209, 15525572 and 14 more]; PRL [PMID 956353, 2943108, 8977754, 9334596, 12650681, 15525572 and 17 more]; PTGER2 [PMID 23071612]; PTGER4 [PMID 23071612].
LHB catalyses a step that follows the step catalysed by PTHLH [PMID 10600786, 23071612]; RAD50 [PMID 15525572, 15967414, 16303614, 16522735, 17379658, 17760987 and 8 more]; SHBG [PMID 11889176, 16926255]; SLC6A2 [PMID 17234900, 23071612]; SLC6A3 [PMID 15764732, 17234900, 23071612]; SLC6A4 [PMID 17234900, 23071612]; SMAD2 [PMID 15525572, 15967414, 16303614, 16522735, 17379658, 17760987 and 7 more]; SMAD3 [PMID 15525572, 15967414, 16303614, 16522735, 17379658, 17760987 and 7 more]; SST [PMID 22056254, 23071612]; SSTR2 [PMID 22056254, 23071612]; TAAR1 [PMID 23071612]; TGFB1 [PMID 15525572, 15967414, 16303614, 16522735, 17379658, 17760987 and 8 more]; TNF [PMID 15525572, 15967414, 16303614, 16522735, 16891052, 17379658 and 9 more]; TSHB [PMID 21072367, 21123444, 23071612]; TSHR [PMID 21123444, 23071612]; VIP [PMID 7733904, 15525572, 15967414, 16303614, 16522735, 17379658 and 10 more]; VIPR2 [PMID 7733904, 23071612]; WNT5A [PMID 20685861, 23071612].
LHB catalyses a step that precedes the step catalysed by ABCC3 [PMID 8263139, 19394185, 23433069, 35066093]; AGT [PMID 16740971, 17154301, 19617652, 19926922, 21220312, 22155568 and 7 more]; AKR1C2 [PMID 11158055, 16740971, 17154301, 19617652, 19926922, 21220312 and 7 more]; AKR1C3 [PMID 16740971, 17154301, 19010312, 19439726, 19617652, 19926922 and 10 more]; AKR1C4 [PMID 11158055, 16740971, 17154301, 19617652, 19926922, 21220312 and 7 more]; AKR1D1 [PMID 16740971, 17154301, 18624455, 19617652, 19926922, 21220312 and 7 more]; ALPP [PMID 1495895, 19439726, 22155568, 22872763, 23152920, 23433069]; CGA [PMID 2667955, 6430271, 7589908, 8263139, 11466222, 16740971 and 27 more]; CGB3 [PMID 2667955, 6430271, 7589908, 8263139, 11466222, 19541795 and 7 more]; CGB5 [PMID 2667955, 6430271, 7589908, 8263139, 11466222, 19541795 and 7 more]; CGB8 [PMID 2667955, 6430271, 7589908, 8263139, 11466222, 19541795 and 7 more]; CXCL8 [PMID 15780010, 16740971, 17154301, 19617652, 19926922, 21220312 and 7 more]; CYP11B2 [PMID 12783697, 19439726, 22155568, 22872763, 23152920, 23433069]; CYP3A4 [PMID 2667955, 6430271, 7589908, 8263139, 11466222, 12401345 and 23 more]; CYP3A5 [PMID 2667955, 6430271, 7589908, 8263139, 11466222, 19699292 and 5 more]; FLG [PMID 2667955, 6430271, 7589908, 8263139, 11466222, 19394185 and 4 more]; FSHB [PMID 2667955, 6430271, 7589908, 8263139, 11466222, 15781295 and 28 more]; HSD17B3 [PMID 17071532, 17158782, 19439726, 22155568, 22872763, 23152920 and 1 more]; HSD3B1 [PMID 16054388, 19439726, 22155568, 22872763, 23152920, 23433069]; INHBA [PMID 16740971, 17154301, 19617652, 19926922, 20660033, 21220312 and 7 more]; PAEP [PMID 8263139, 17649829, 19394185, 23433069]; PRL [PMID 2667955, 6430271, 6643949, 7589908, 8263139, 11466222 and 3 more]; SRD5A1 [PMID 1944596, 2197970, 2339109, 8075637, 8547185, 9208814 and 16 more]; TGFB1 [PMID 16740971, 17154301, 18635743, 19617652, 19926922, 21220312 and 7 more].
LHB changes the state of ABCG5 [PMID 16740971, 17055487, 17154301, 19439726, 19617652, 19926922 and 8 more]; ABCG8 [PMID 16740971, 17055487, 17154301, 19439726, 19617652, 19926922 and 8 more]; ACYP1 [PMID 8263139, 19394185, 23433069, 27156127]; ADORA1 [PMID 8263139, 19394185, 19698761, 23433069]; AGR2 [PMID 8263139, 19394185, 20531310, 23433069]; AGT [PMID 8263139, 19394185, 19698761, 23433069]; AHR [PMID 8263139, 10478797, 15026081, 16489025, 16675542, 16740971 and 17 more]; AICDA [PMID 8263139, 19139166, 19394185, 23433069]; AKT1 [PMID 8263139, 19394185, 19435893, 23433069]; APP [PMID 8263139, 12182891, 19394185, 23433069]; AR [PMID 2667955, 6430271, 6835285, 7589908, 8263139, 9182867 and 93 more]; ARF6 [PMID 8263139, 19394185, 23433069, 27156127]; ARNT [PMID 8263139, 16675542, 19394185, 22071320, 22235307, 23433069 and 1 more]; ARRB2 [PMID 6430271, 23071612, 25191754, 33638691]; ATP4A [PMID 8263139, 19394185, 23433069, 27156127]; BECN1 [PMID 8263139, 19394185, 21034808, 23433069]; BID [PMID 8263139, 12574206, 16413991, 16740971, 17154301, 19095654 and 14 more]; BLOC1S1 [PMID 8263139, 19394185, 23433069, 29389661, 32088792]; BRCA1 [PMID 8263139, 16417649, 16489025, 19394185, 20631324, 23433069]; BRD8 [PMID 8263139, 19394185, 23433069, 29389661, 32088792]; BTRC [PMID 8263139, 19394185, 23433069, 26990689]; C2CD3 [PMID 8263139, 19394185, 23433069, 27156127]; CACNA1E [PMID 8263139, 19394185, 23197648, 23433069]; CACNB3 [PMID 8263139, 19394185, 23197648, 23433069]; CAD [PMID 8263139, 16675542, 19394185, 23433069].
LHB changes the state of CAPN1 [PMID 8263139, 19394185, 23433069, 24440569]; CARM1 [PMID 6430271, 8263139, 19394185, 20360387, 23071612, 23433069 and 1 more]; CASP3 [PMID 8263139, 15615701, 16740971, 17154301, 19095654, 19347870 and 16 more]; CASP9 [PMID 8263139, 19394185, 23433069, 33484789]; CATSPERE [PMID 8263139, 19394185, 23433069, 27156127]; CBX3 [PMID 8263139, 19394185, 23433069, 27156127]; CCDC158 [PMID 8263139, 19394185, 23433069, 27156127]; CCDC47 [PMID 8263139, 19394185, 23433069, 27156127]; CCL2 [PMID 8263139, 10614622, 16317058, 19394185, 23433069]; CCN5 [PMID 8263139, 19394185, 23433069, 29389661]; CCND1 [PMID 8263139, 9705214, 19394185, 19838210, 23433069]; CCNE1 [PMID 8263139, 19394185, 23433069, 23624423]; CCNG2 [PMID 8263139, 19394185, 22596188, 23433069]; CD58 [PMID 8263139, 19394185, 23433069, 27156127]; CDC14A [PMID 8263139, 19394185, 23433069, 27156127]; CDK2 [PMID 8263139, 9705214, 16740971, 17154301, 18850315, 19394185 and 10 more]; CDK4 [PMID 8263139, 9705214, 19394185, 23433069]; CDKN1A [PMID 8263139, 9705214, 16740971, 17154301, 18850315, 19394185 and 12 more]; CDKN1B [PMID 16740971, 17154301, 18850315, 19617652, 19926922, 21220312 and 7 more]; CEBPB [PMID 8263139, 17395694, 19394185, 23433069]; CHD9 [PMID 8263139, 19394185, 23433069, 29389661]; CHRNA3 [PMID 8263139, 11711029, 19394185, 23433069]; CHRNA4 [PMID 8263139, 11517245, 16740971, 17154301, 19394185, 19617652 and 9 more]; CHRNB2 [PMID 8263139, 11517245, 16740971, 17154301, 19394185, 19617652 and 9 more]; CHRNB4 [PMID 8263139, 11711029, 19394185, 23433069].
LHB changes the state of CNOT1 [PMID 8263139, 19394185, 23433069, 29389661]; COG3 [PMID 8263139, 19394185, 23433069, 27156127]; COMT [PMID 8263139, 19394185, 23433069, 30684530]; CREBBP [PMID 8263139, 16417649, 17872375, 19394185, 19620290, 19698761 and 8 more]; CRH [PMID 16740971, 17154301, 19617652, 19926922, 20702571, 21220312 and 7 more]; CRHR1 [PMID 16740971, 17154301, 19617652, 19926922, 20702571, 21220312 and 7 more]; CSF2 [PMID 8263139, 16317058]; CTNNB1 [PMID 8263139, 19394185, 23433069, 26990689, 27156127]; CTSD [PMID 2278856, 7498097, 7909315, 8263139, 8384872, 8385571 and 5 more]; CXCL1 [PMID 8263139, 16317058]; CXCL12 [PMID 8263139, 19394185, 20549624, 23433069]; CXCL8 [PMID 2667955, 6430271, 7589908, 8263139, 11466222, 16517565 and 6 more]; CYC1 [PMID 8263139, 19394185, 23433069, 27156127]; CYP17A1 [PMID 14522586, 16740971, 17154301, 19617652, 19926922, 21220312 and 7 more]; CYP19A1 [PMID 11522339, 19439726, 22155568, 22872763, 23152920, 23433069]; CYP1A1 [PMID 8263139, 15026081, 15837795, 15964790, 16675542, 19394185 and 3 more]; CYP1B1 [PMID 8263139, 19394185, 19563207, 22071320, 23433069, 24299737]; CYP2A6 [PMID 8263139, 17646279, 19394185, 23433069]; CYP2C9 [PMID 8263139, 16740971, 17154301, 19394185, 19617652, 19926922 and 9 more]; CYP3A4 [PMID 8263139, 9047321, 19394185, 23433069]; DEK [PMID 8263139, 19394185, 23071688, 23433069]; DHRS9 [PMID 8263139, 19394185, 20404318, 23433069]; DHX30 [PMID 8263139, 19394185, 23433069, 29389661]; DISC1 [PMID 6430271, 16293762, 23071612, 33638691]; DNAJA3 [PMID 8263139, 19394185, 23433069, 27156127].
LHB changes the state of DNAJB11 [PMID 8263139, 19394185, 23433069, 27156127]; DNMT1 [PMID 8263139, 19394185, 20631324, 23433069, 32986415]; DNMT3B [PMID 8263139, 19394185, 23433069, 30684530]; DYSF [PMID 8263139, 19394185, 23433069, 27156127]; E2F1 [PMID 8263139, 19394185, 23433069, 28880708]; EDN1 [PMID 8263139, 16740971, 17154301, 19394185, 19617652, 19926922 and 9 more]; EFHD2 [PMID 8263139, 19394185, 23433069, 27156127]; EFR3A [PMID 8263139, 19394185, 23433069, 27156127]; EGFR [PMID 8263139, 19394185, 23433069, 31468104]; EIF2S1 [PMID 8263139, 19394185, 23433069, 27156127]; ENAH [PMID 8263139, 19394185, 23433069, 27156127]; EP300 [PMID 8263139, 16489025, 18487222, 19394185, 20048160, 22258452 and 9 more]; ESR1 [PMID 2667955, 6430271, 7589908, 8263139, 8858116, 9048584 and 217 more]; ESR2 [PMID 2667955, 6430271, 7589908, 8263139, 8650195, 9492041 and 81 more]; ESRRG [PMID 8263139, 19394185, 22935422, 23433069]; EZH2 [PMID 8263139, 19394185, 23433069, 25088689]; FAS [PMID 8263139, 19139166, 19394185, 23433069]; FHL2 [PMID 8263139, 15666801, 19394185, 23433069]; FLNC [PMID 8263139, 19394185, 23433069, 27156127]; FLT1 [PMID 8263139, 19394185, 19828145, 23433069]; FOS [PMID 8263139, 17157789, 19394185, 23433069]; FOXA1 [PMID 8263139, 22258452]; FOXM1 [PMID 8263139, 19394185, 20208560, 23433069]; FOXO1 [PMID 8263139, 16740971, 17154301, 19394185, 19617652, 19926922 and 9 more]; FSHB [PMID 2667955, 6430271, 7589908, 8263139, 11466222, 15535423 and 4 more].
LHB changes the state of G6PC1 [PMID 8263139, 16740971, 17154301, 19394185, 19617652, 19926922 and 9 more]; GAS6 [PMID 8263139, 20048160]; GATA2 [PMID 8263139, 22258452]; GH1 [PMID 8263139, 15772906, 16740971, 17154301, 19394185, 19617652 and 9 more]; GIPC1 [PMID 8263139, 19394185, 23433069, 27156127]; GLP1R [PMID 6430271, 23071612, 25191754, 33638691]; GLUD1 [PMID 8263139, 19394185, 23433069, 27156127]; GNA12 [PMID 8263139, 19394185, 23433069, 27156127]; GNAQ [PMID 8263139, 19394185, 23433069, 23665804, 27156127, 29389661 and 1 more]; GNB3 [PMID 8263139, 19394185, 23433069, 27156127]; GNRH1 [PMID 8263139, 10566683, 16740971, 17154301, 19394185, 19617652 and 9 more]; GPC4 [PMID 8263139, 19394185, 23433069, 27156127]; GPER1 [PMID 8263139, 17088055, 19394185, 21300668, 23433069, 25616260 and 2 more]; GPS2 [PMID 8263139, 19394185, 19858209, 23433069]; GREB1 [PMID 8263139, 19394185, 20068169, 20846786, 23019147, 23433069 and 4 more]; GRK2 [PMID 6430271, 23071612, 25191754, 33638691]; GSK3B [PMID 8263139, 19394185, 23433069, 26990689]; GSN [PMID 8263139, 19394185, 23433069, 29389661]; H1-3 [PMID 8263139, 19394185, 23433069, 27156127]; H19 [PMID 8263139, 17962382, 19394185, 23433069]; HDAC1 [PMID 8263139, 16489025, 19394185, 23433069, 30684530]; HELZ2 [PMID 8263139, 19394185, 23433069, 29389661, 32088792]; HNF4A [PMID 8263139, 16740971, 17154301, 19394185, 19617652, 19926922 and 9 more]; HOXA10 [PMID 8263139, 15236964, 15890768, 19394185, 23433069]; HOXB9 [PMID 8263139, 19394185, 23433069, 27182052].
LHB changes the state of HOXC6 [PMID 8263139, 19394185, 23433069, 25725483]; HR [PMID 8263139, 19394185, 23433069, 29389661]; HRH2 [PMID 6430271, 23071612, 33638691]; HSD11B1 [PMID 2667955, 6430271, 7589908, 8263139, 11466222, 19394185 and 4 more]; HSD17B10 [PMID 8263139, 16740971, 17154301, 19394185, 19617652, 19926922 and 10 more]; HSD17B2 [PMID 8263139, 19394185, 21972996, 23433069]; HSDL2 [PMID 8263139, 19394185, 23433069, 25526675]; HSF2 [PMID 8263139, 17395694, 19394185, 23433069]; HSPA7 [PMID 8263139, 19394185, 23433069, 27156127]; HSPB1 [PMID 8263139, 11174852, 19394185, 19698761, 23433069]; HSPB8 [PMID 8263139, 19394185, 22071320, 23433069, 31614463]; HSPH1 [PMID 8263139, 19394185, 23433069, 31614463]; HTR1A [PMID 8263139, 19394185, 21990073, 23433069]; IDH3A [PMID 8263139, 19394185, 23433069, 27156127]; IGF1 [PMID 2667955, 6430271, 7589908, 8263139, 11466222, 15809018 and 19 more]; IGF1R [PMID 8263139, 16024245, 19394185, 19815064, 23094148, 23433069]; IGF2 [PMID 8263139, 16037384, 19394185, 23433069]; IGFBP1 [PMID 8263139, 16740971, 17154301, 19394185, 19617652, 19926922 and 10 more]; IGFBP2 [PMID 8263139, 15809018, 16740971, 17154301, 19394185, 19617652 and 9 more]; IGFBP3 [PMID 2667955, 6430271, 7589908, 8263139, 11466222, 15809018 and 16 more]; IL11 [PMID 8263139, 16740971, 17154301, 19394185, 19617652, 19926922 and 9 more]; IL12A [PMID 8263139, 16740971, 17154301, 19394185, 19617652, 19926922 and 9 more]; IL12B [PMID 8263139, 16740971, 17154301, 19394185, 19617652, 19926922 and 9 more]; IL1B [PMID 8263139, 16934544, 19394185, 23433069]; IL1RN [PMID 8263139, 16934544, 19394185, 23433069].
LHB changes the state of IL6 [PMID 8263139, 12538720, 15528032, 15983630, 16134523, 16317058 and 21 more]; ILK [PMID 8263139, 19394185, 23433069, 29389661, 32088792]; INF2 [PMID 8263139, 19394185, 23433069, 27156127]; INHBA [PMID 6430271, 8263139, 16740971, 17154301, 17636213, 19394185 and 13 more]; IRS1 [PMID 8263139, 19394185, 19435893, 23433069]; ITGB3BP [PMID 8263139, 19394185, 23433069, 29389661]; JMJD1C [PMID 8263139, 19394185, 23433069, 29389661]; JPT2 [PMID 8263139, 19394185, 23433069, 27156127]; JUN [PMID 8263139, 17088408, 17395694, 19394185, 23433069]; JUND [PMID 8263139, 19394185, 23019147, 23433069]; KARS1 [PMID 8263139, 19394185, 23433069, 27156127]; KAT2B [PMID 8263139, 19394185, 23433069, 24771768]; KAT5 [PMID 8263139, 19394185, 23433069, 29389661, 32088792]; KHDRBS2 [PMID 8263139, 19394185, 23433069, 27156127]; KLK3 [PMID 8263139, 9231780, 15950459, 16648561, 16951154, 18487222 and 7 more]; KLRC1 [PMID 8263139, 17962382, 19394185, 23433069]; KLRC3 [PMID 8263139, 17395694, 19394185, 23433069]; KMT2B [PMID 8263139, 19394185, 23433069, 29389661]; KMT2C [PMID 8263139, 19394185, 23433069, 25088689, 25725483, 27182052]; KMT2D [PMID 8263139, 19394185, 23433069, 25088689, 32088792]; KRT19 [PMID 8263139, 19394185, 20160136, 23433069]; KRT28 [PMID 8263139, 19394185, 23433069, 27156127]; KRT33B [PMID 8263139, 19394185, 23433069, 27156127]; L1CAM-AS1 [PMID 8263139, 19394185, 23433069, 27156127]; LCN2 [PMID 8263139, 19394185, 19698761, 23433069].